# ywoE

Organism: Bacillus subtilis 168
Source: DBTBS 4.1

Genes
Genes Synonyms Direction Genome position Function COG ID
ywoE pucI - 3751302..3752774

 

Operon evidence: Genome analysis
Reference: Beier L, et al. (2002), Presecan E, et al. (1997)

Promoters

Binding factor Regulation Location Absolute position Binding seq.(cis-element) Experimental evidence
PucR Positive -96:-46 3753860..3753910 TGTCTCTTTTTCTTGTTTAAGCTGTTCAAATACAAACGGGAAAATTGTATA Beier L, et al. (2002): DP
SigA Promoter -43:+6 3753809..3753857 ATAGCCAGTGTTATTGTCTGACTCTTCAGTTATATTAAGTGACATCTAA Beier L, et al. (2002): PE HM

Terminator

Terminator sequence Absolute position Position from stop codon Free energy [kcal/mol] Downstream of
GGTCCGCCAGGCTGAATAAGATCTATTTAGACGGTATATTTTCATATTTTTGA
     >>>>>>>>>>>>>     <<<<<<<<<<<<
3752264..3752293
-991..-962
-11.0
ywoE
